Neutrophil differentiation regulation enabled by jag1b Drer
Organism: Danio rerio
Type: Gene Ontology causal activity model
Gene products: jag1b

Activities:
1. activity of jag1b [mutant phenotype: PMID 38739706]
   is causally upstream of or within neutrophil differentiation [mutant phenotype: PMID 38739706]